A compound

Properties
Formula: O2
Exact mass: 31.9898
Mol weight: 32.00

Reactions
2 this compound + 2 H+ <=> Hydrogen peroxide + Oxygen (R00275, EC 1.15.1.1)
2 3-Hydroxyanthranilate + 4 Oxygen <=> Cinnavalininate + 2 this compound + 2 Hydrogen peroxide + 2 H+ (R02670, EC 1.11.1.21, 1.11.1.6)
Reduced rubredoxin + this compound + 2 H+ <=> Oxidized rubredoxin + Hydrogen peroxide (R05743, EC 1.15.1.2)
2 Oxygen + Ubiquinol <=> 2 this compound + Ubiquinone + 2 H+ (R12508, EC 1.10.3.17)

Pathways
HIF-1 signaling pathway (map04066)
Longevity regulating pathway - worm (map04212)
Neutrophil extracellular trap formation (map04613)
Plant-pathogen interaction (map04626)
Type I diabetes mellitus (map04940)
Alzheimer disease (map05010)
Parkinson disease (map05012)
Amyotrophic lateral sclerosis (map05014)
Prion disease (map05020)
Pathways of neurodegeneration - multiple diseases (map05022)
Coronavirus disease - COVID-19 (map05171)
Pathways in cancer (map05200)
Chemical carcinogenesis - reactive oxygen species (map05208)
Hepatocellular carcinoma (map05225)
Central carbon metabolism in cancer (map05230)
Diabetic cardiomyopathy (map05415)
Lipid and atherosclerosis (map05417)
Fluid shear stress and atherosclerosis (map05418)

Networks
SARS coronavirus 2 (SARS-CoV-2) (nt06171)
KEAP1-NRF2 signaling (cancer) (nt06226)
CYP-mediated ROS formation (cancer) (nt06251)
Antioxidant system (cancer) (nt06253)
Hepatocellular carcinoma (nt06263)
Parkinson disease (nt06463)
Prion disease (nt06465)

The compound described above: Superoxide
KEGG compound C00704
Also called: O2.-; Superoxide anion; O2-

Cross-references
CAS: 11062-77-4
PubChem: 3971
ChEBI: 18421
